Relations of Homo sapiens VN1R51P in Comparative Toxicogenomics Database, through Pathway Commons

VN1R51P is affected by BKM120 [PMID 36139627]; sotorasib [PMID 36139627]; trametinib [PMID 36139627].